A KEGG ortholog group

This ortholog is phenylalanine-specific permease.
KEGG ortholog K11732
Symbol: pheP

Genes in model organisms:
- Escherichia coli K-12 MG1655: pheP
